Reactions and enzymes of one metabolic pathway
- cytidine deaminase (EC 3.5.4.5) [Homo sapiens CDA; Mus musculus Cda; Saccharomyces cerevisiae S288C CDD1; Escherichia coli K-12 cdd; Arabidopsis thaliana CDA1, CDA2, CDA3, CDA5, CDA6, CDA7, CDA8; Bacillus subtilis subsp. subtilis str. 168 cdd]: cytidine + H2O = uridine + NH3
   note: natural substrates
   ids: KEGG R01878; MetaCyc CYTIDEAM2-RXN; SABIO-RK 89; BRENDA BR22742
- pyrimidine-nucleoside phosphorylase (EC 2.4.2.2) [Escherichia coli K-12 ppnP; Bacillus subtilis subsp. subtilis str. 168 pdp]; uridine phosphorylase (EC 2.4.2.3) [Homo sapiens UPP1, UPP2; Mus musculus Upp1, Upp2; Escherichia coli K-12 udp]; thymidine phosphorylase (EC 2.4.2.4) [Homo sapiens TYMP; Mus musculus Tymp; Escherichia coli K-12 deoA]: uridine + phosphate = uracil + alpha-D-ribose 1-phosphate
   note: natural substrates
   ids: KEGG R01876; MetaCyc URPHOS-RXN; SABIO-RK 204; BRENDA BR47549
Gene names in square brackets are Swiss-Prot proteins with that EC number.

Pathway: pyrimidine ribonucleosides degradation (MetaCyc pathway; reactions matched in BKMS-react)